Tropomyosin alpha-4 chain (gene TPM4, UniProt P67936, HMDBP01770, locus 19p13.1); also called TM30p1, Tropomyosin-4

Organism: Homo sapiens
Location: Cytoplasm; cytoskeleton
General function: Cell cycle control, cell division, chromosome partitioning
Specific function: Binds to actin filaments in muscle and non-muscle cells. Plays a central role, in association with the troponin complex, in the calcium dependent regulation of vertebrate striated muscle contraction. Smooth muscle contraction is regulated by interaction with caldesmon. In non-muscle cells is implicated in stabilizing cytoskeleton actin filaments. Binds calcium
Domains: Tropomyosin (PF00261)

Associated metabolites:
Calcium

References:
PMID 14702039, PMID 15489334, PMID 19608861, PMID 19413330, PMID 18083107, PMID 16959974, PMID 12665801, PMID 1286667, PMID 3612796, PMID 1836432, PMID 3865200